Organism: Homo sapiens
Assembly: Heterodecamer

Components:
- the complex Transmembrane tumor necrosis factor complex (CPX-8931), 1 copy
- TNFRSF1B processed chain (Tumor necrosis factor receptor superfamily member 1B, UniProt P20333-PRO_0000034548), 3 copies
- TRAF2 (TNF receptor-associated factor 2, UniProt Q12933), 3 copies
- BIRC2 (Baculoviral IAP repeat-containing protein 2, UniProt Q13490), 1 copy

All protein subunits: BIRC2, TNF, TNFRSF1B, TRAF2
EC: 2.3.2.27
Evidence: biological system reconstruction evidence based on inference from background scientific knowledge used in manual assertion (ECO:0005547)
References: PMID 21081755, PMID 33495445, PMID 32671059, PMID 34712661, PMID 33324405, PMID 36380021, PMID 32518229, PMID 33495441, PMID 30755793, PMID 29725328

Complex: mTNF-TNR1B receptor-ligand core complex, BIRC2 variant
Complex Portal accession: CPX-8933
Also called: Tumour necrosis factor ligand superfamily member 2 (TNF-a) receptor complex; TNFA-CD120b complex; TNF-alpha ligand-receptor-2 complex; Cachectin ligand-receptor complex; TNFA-TNFR2 -BIRC2-TRAF2 complex

A membrane-bound tumor necrosis factor-receptor signaling complex formed on the binding of the membrane-bound form of the pro-inflammatory cytokine, tumour necrosis factor (mTNF, CPX-8931). TNFRSF1B is similar in its extracellular structure to TNFRSF1A (P19438) at the mTNF and sTNF binding sites, but it lacks the death domain found in TNFRSF1A. Instead, TNFRSF1B containss a TNF receptor associated factor (TRAF) binding site. mNF-stimulated TNFRSF1B complexes recruit TRAF2-BIRC2/3, reducing their availability for triggering MAP3K14/NIK (Q99558) degradation. As a result, NIK accumulates and drives NF-kappa-B signaling. Aggregation of the TNF-TNFR2 complexes brings two or more TRAF2-BIRC2/3 complexes into proximity, enabling BIRC2/3 transactivation of their E3 ligase activity resulting in Lys-63-ubiquitination of TRAF2. This generates docking sites for classical NF-kappa-B signaling-stimulating kinases. TNFA is a key regulator of T regulatory cells, mainly secreted by macrophages, T helper 1 and natural killer cells, and while TNFRSF1A (P19438) is ubiquitously expressed, TNFRSF1B is mainly expressed by immune cells, neurons and endothelial cells.

Properties: The rigid proline-rich stalk of mTNF renders it the preferred binding partner of TNFRSF1B. Binding mTNF alters the organization of TNFRSF1B monomers in such a way that inhibits its ability to bind sTNF. TNFRSF1B and TNFRSF1A are expressed as pre-assembled trimers and share a similar structural arrangement with an N-terminal extracellular domain composed of four cysteine-rich domains and an alpha-helical transmembrane domain but differ in their cytoplasmic domain significantly, with TNFRSF1B lacking the DD present in TNFRSF1A.

Gene Ontology: tumor necrosis factor receptor activity (GO:0005031); tumor necrosis factor-mediated signaling pathway (GO:0033209); tumor necrosis factor binding (GO:0043120); plasma membrane (GO:0005886); inflammatory response (GO:0006954); tumor necrosis factor receptor superfamily complex (GO:0002947)